A compound

## Properties
  Formula: C22H26O3
  Exact mass: 338.1882
  Mol weight: 338.44

## Classification
  Pesticides > Pesticides > Insecticides > Pyrethroid insecticides
  Animal drugs in Japan > 99  Agents for not mainly purpose of therapeutic > 993  Insecticides and insect-repellents > 9931  Pyrethrum and preparations (including synthetic)

Name of this compound: Bioresmethrin
KEGG compound C16810

## Cross-references
  CAS: 28434-01-7
  PubChem: 96023334
  ChEBI: 39280
  NIKKAJI: J250.716A
